EC 2.4.1.122: glycoprotein-N-acetylgalactosamine 3-beta-galactosyltransferase (BRENDA) (part 2 of 2)
Reaction: UDP-alpha-D-galactose + glycoprotein N-acetyl-D-galactosamine = UDP + glycoprotein D-galactosyl-(1->3)-N-acetyl-D-galactosamine

Protein in Rattus norvegicus: studied in [Brockhausen 1992, Brockhausen 1990, Granovsky 1994, Ju 2002a]; C1galt1 (Q9JJ05) [Ju 2002b]
Reaction and mechanism in Rattus norvegicus: UDP-alpha-D-galactose + N-acetyl-alpha-D-galactosaminyl-R = UDP + beta-D-galactosyl-(1->3)-N-acetyl-alpha-D-galactosaminyl-R (charge-charge interactions between enzyme and substrate) [Granovsky 1994]
Natural substrates and products in Rattus norvegicus: UDP-galactose + glycoprotein N-acetyl-D-galactosamine -> UDP + glycoprotein D-galactosyl-1,3-N-acetyl-D-galactosamine (major control factor in the biosynthesis of O-glycans) [Brockhausen 1992]; UDP-galactose + glycoprotein N-acetyl-D-galactosamine -> UDP + glycoprotein D-galactosyl-1,3-N-acetyl-D-galactosamine (involved in O-glycan biosynthesis) [Brockhausen 1990]; UDP-galactose + glycoprotein N-acetyl-D-galactosamine -> UDP + glycoprotein D-galactosyl-1,3-N-acetyl-D-galactosamine (key enzyme in biosynthesis of core 1 O-glycans) [Ju 2002a]
Substrates and products in Rattus norvegicus: UDP-galactose + glycoprotein N-acetyl-D-galactosamine -> UDP + glycoprotein D-galactosyl-1,3-N-acetyl-D-galactosamine (glycosyl acceptor specificity study) [Brockhausen 1992, Brockhausen 1990, Granovsky 1994]; UDP-galactose + N-acetyl-alpha-D-galactosaminyl-benzyl -> UDP + beta-D-galactosyl-1,3-N-acetyl-alpha-D-galactosaminyl-benzyl (removal or substitution of the 3-OH group or removal of the 4-OH group abolishes enzyme activity, removal or substitution of the 6-OH reduces activity slightly leading to competititve substrates) [Brockhausen 1992]; UDP-galactose + N-acetylgalactosaminide mucin -> UDP + beta-D-galactosyl-1,3-N-acetylgalactosaminide mucin [Brockhausen 1992]; UDP-galactose + A-P-(N-acetyl-D-galactosaminyl)T-S-S-A -> UDP + A-P-(beta-D-galactosyl-1,3-N-acetyl-D-galactosaminyl)T-S-S-A (synthetic peptide) [Brockhausen 1990]; UDP-galactose + N-acetyl-alpha-D-galactosaminyl-benzyl -> UDP + beta-D-galactosyl-1,3-N-acetyl-alpha-D-galactosaminyl-benzyl [Brockhausen 1990]; UDP-galactose + glycoprotein N-acetyl-D-galactosamine -> UDP + glycoprotein D-galactosyl-1,3-N-acetyl-D-galactosamine (threonine alpha-D-galactosamine is preferred to serine alpha-D-galactosamine) [Granovsky 1994]; UDP-galactose + glycoprotein N-acetyl-D-galactosamine -> UDP + glycoprotein D-galactosyl-1,3-N-acetyl-D-galactosamine (Galbeta1,3-GalNAcalpha residues adjacent to Thr(GalNAc) reduces the activity) [Granovsky 1994]; UDP-galactose + glycoprotein N-acetyl-D-galactosamine -> UDP + glycoprotein D-galactosyl-1,3-N-acetyl-D-galactosamine (substrates with negatively charged amino acids on the N-terminal side are highly efficient substrates) [Granovsky 1994]; UDP-galactose + asialo bovine submaxillary mucin -> UDP + beta-D-galactosyl-1,3-N-acetylgalactosyl-asialo bovine submaxillary mucin [Ju 2002a]; UDP-galactose + glycoprotein N-acetyl-D-galactosamine -> UDP + glycoprotein D-galactosyl-1,3-N-acetyl-D-galactosamine (linked to serine or threonine of the peptide/protein; product: i.e. core 1 structure) [Ju 2002a]; UDP-galactose + N-acetyl-alpha-D-galactosaminyl-phenyl -> UDP + beta-D-galactosyl-1,3-N-acetyl-alpha-D-galactosaminyl-phenyl [Ju 2002a]
Metals and ions in Rattus norvegicus: Mn2+ (required) [Ju 2002a]
Inhibitors (-) in Rattus norvegicus: 6-O-(4,4-azo)phenyl-GalNAc-alpha-benzyl [Brockhausen 1992]; proline on the C-terminal side of the peptide substrate adjacent to Thr(GalNAc) is inhibitory [Granovsky 1994]; UDP (slight inhibition) [Ju 2002a]
KM in Rattus norvegicus: 0.55 mM for A-P-(N-acetyl-D-galactosaminyl)T-S-S-A [Brockhausen 1990]; 1.7 mM for N-acetyl-alpha-D-galactosaminyl-benzyl [Brockhausen 1990]; 0.63 mM for UDP-galactose (with N-acetyl-D-galactosaminyl-alpha-phenyl) [Ju 2002a]; 0.76 mM for N-acetyl-alpha-D-galactosaminyl-phenyl [Ju 2002a]
Specific activity in Rattus norvegicus: 0.0071 µmol/min/mg (partially purified enzyme, substrate: N-acetyl-D-galactosaminyl-alpha-benzyl) [Brockhausen 1990]; 0.031 µmol/min/mg (partially purified enzyme, substrate: A-P-N-acetyl-D-galactosaminyl-T-S-S-A) [Brockhausen 1990]; 0.000042 µmol/min/mg (liver) [Ju 2002a]; 3.43 µmol/min/mg (purified enzyme) [Ju 2002a]
Localisation in Rattus norvegicus: membrane [Brockhausen 1990]; membrane (associated) [Ju 2002a]
Source tissue in Rattus norvegicus: liver [Brockhausen 1992, Brockhausen 1990, Granovsky 1994]; colonic mucosa [Brockhausen 1990]; liver (high content) [Ju 2002a]
Subunits in Rattus norvegicus: monomer (1 * 42000-43000, SDS-PAGE and amino acid sequence determination) [Ju 2002a]
Molecular weight in Rattus norvegicus: 84000-86000 Da (gel filtration) [Ju 2002a]
pH optimum in Rattus norvegicus: 6.5 (assay at) [Ju 2002a]
Temperature optimum in Rattus norvegicus: 37 °C (assay at) [Brockhausen 1990, Ju 2002a]
Cloning in Rattus norvegicus: DNA and amino acid sequence determination [Ju 2002b]
Purification in Rattus norvegicus: partial [Brockhausen 1992, Brockhausen 1990]; affinity chromatography on immobilized asialo-bovine submaxillary gland mucin [Ju 2002a]
Names used in Rattus norvegicus: UDP-Gal:N-acetylgalactosaminide mucin:beta1,3-galactosyltransferase [Brockhausen 1992]; core 1 beta3-Gal-transferase [Brockhausen 1990]; O-glycan core 1 UDPgalactose:N-acetyl-alpha-galactosaminyl-R beta3-galactosyltransferase [Brockhausen 1990]; core 1 beta3-Gal-T [Granovsky 1994, Ju 2002a]; UDP-Gal:GalNAc-alpha-Ser/Thr beta3-galactosyltransferase [Ju 2002a]

Protein in Gallus gallus: studied in [Furukawa 1985]
Substrates and products in Gallus gallus: poor substrates are low-molecular weight acceptors, e.g. N-acetylgalactosamine [Furukawa 1985]; UDP-galactose + asialo ovine submaxillary mucin -> UDP + beta-D-galactosyl-1,3-N-acetylgalactosyl-asialo ovine submaxillary mucin (best substrate) [Furukawa 1985]; UDP-galactose + asialo-agalacto-alpha1-acid glycoprotein -> UDP + galactosyl-beta-1,3-asialo-agalacto-alpha1-acid glycoprotein [Furukawa 1985]; UDP-galactose + ganglioside GM2 -> UDP + galactosyl-beta-1,3-ganglioside GM2 [Furukawa 1985]; UDP-galactose + glycoprotein N-acetyl-D-galactosamine -> UDP + glycoprotein D-galactosyl-1,3-N-acetyl-D-galactosamine [Furukawa 1985]; UDP-galactose + N-acetyl-D-galactosamine -> UDP + beta-D-galactosyl-1,3-N-acetyl-D-galactosamine [Furukawa 1985]; UDP-galactose + N-acetyl-D-glucosamine -> UDP + beta-D-galactosyl-1,3-N-acetyl-D-glucosamine [Furukawa 1985]; UDP-galactose + N-acetylgalactosaminide mucin -> UDP + beta-D-galactosyl-1,3-N-acetylgalactosaminide mucin [Furukawa 1985]
Metals and ions in Gallus gallus: Mn2+ (activation, 5-10 mM) [Furukawa 1985]
Inhibitors (-) in Gallus gallus: alpha-lactalbumin [Furukawa 1985]
KM in Gallus gallus: 0.025 mM for UDP-galactose [Furukawa 1985]; 5 mM for asialo ovine submaxillary mucin (in terms of N-acetylgalactosamine equivalents) [Furukawa 1985]
Specific activity in Gallus gallus: 0.00428 µmol/min/mg (purified enzyme) [Furukawa 1985]
Localisation in Gallus gallus: membrane [Furukawa 1985]; microsome [Furukawa 1985]
Source tissue in Gallus gallus: embryo [Furukawa 1985]; liver [Furukawa 1985]
Subunits in Gallus gallus: x * 68000, SDS-PAGE [Furukawa 1985]
Molecular weight in Gallus gallus: 68000 Da (x * 68000, SDS-PAGE) [Furukawa 1985]
pH optimum in Gallus gallus: pI: 6.40 [Furukawa 1985]; 5-7 (broad) [Furukawa 1985]
Temperature optimum in Gallus gallus: 37 °C (assay at) [Furukawa 1985]
Purification in Gallus gallus: solubilized with 1% Triton X-100 in 0.1 M NaCl [Furukawa 1985]

Protein in Mus musculus: C1galt1 (Q9JJ06) [Ju 2002b, Lo 2019]; studied in [Williams 2008]
Natural substrates and products in Mus musculus: UDP-alpha-D-galactose + N-acetyl-alpha-D-galactosaminyl-R -> UDP + beta-D-galactosyl-(1->3)-N-acetyl-alpha-D-galactosaminyl-R [Lo 2019]
Function in Mus musculus: malfunction (oocyte-specific deletion at the primary follicle stage of T-synthase leads to a sustained increase in fertility mutant females ovulated 30-50% more eggs and has a sustained increase in litter size compared to controls, ovarian weights and follicle numbers are greater in mutants, but follicular apoptosis is not decreased, the number of follicles entering the growing pool is unaltered, but 3-week mutants ovulate fewer eggs, suggesting that increased fertility results from prolonged follicle development, T-synthase mutant ovaries also contain numerous multiple-oocyte follicles that appeared to form by adjacent, predominantly preantral, follicles joining) [Williams 2008]; physiological function (T-synthase generates core 1-derived O-glycans) [Williams 2008]; malfunction (the double mutant (DM) mouse generates oocytes lacking complex N- and O-glycans due to oocyte-specific deletion of core 1 beta1,3-galactosyltransferase (C1galt1) and N-acetylglucosaminyltransferase I (Mgat1) and has modified cumulus expansion. Oocyte-specific ablation of C1galt1 and Mgat1 may affect bone morphogenetic protein 15 synthesis or bioactivity, thereby reducing SMAD1/5/8 phosphorylation and hyaluronan production. The genotype of the DM mouse is oocyte-specific. Cumulus-oocyte complexes (COCs) from mice with oocyte-specific deletions of C1galt1 and Mgat1 have abnormal cumulus matrix that is resistant to hyaluronidase treatment) [Lo 2019]; physiological function (T-synthase is required for the generation of complex O-glycans. The O-glycosylation has been implicated in receptor signalling and cell-matrix interactions) [Lo 2019]
Source tissue in Mus musculus: oocyte [Lo 2019]
Cloning in Mus musculus: DNA and amino acid sequence determination [Ju 2002b]; generation of mutant mice, oocyte-specific deletion of T-synthase [Williams 2008]
Names used in Mus musculus: core 1 beta1,3-galactosyltransferase [Williams 2008]; T-synthase [Williams 2008, Lo 2019]; C1GALT1 [Lo 2019]

Protein in Caenorhabditis elegans: C38H2.2 (Q18515) [Ju 2002b, Ju 2006]
Substrates and products in Caenorhabditis elegans: UDP-galactose + GalNAcalpha1-O-phenyl -> ? (the enzyme is capable of utilizing UDP-Gal as the donor for the transfer of Gal residues to GalNAcalpha-1-O-phenyl and GalNAcalpha1-Ser/Thr for synthesizing core 1 structure Galbeta1-3GalNAcalpha1-R) [Ju 2006]
Cloning in Caenorhabditis elegans: DNA and amino acid sequence determination [Ju 2002b]
Names used in Caenorhabditis elegans: Ce-T-synthase [Ju 2006]; core 1 beta3-Gal-T [Ju 2006]; core 1 UDP-alpha-galactose (UDP-Gal):GalNAca1-Ser/Thr beta1,3-galactosyltransferase [Ju 2006]; T-synthase [Ju 2006]

Protein in Escherichia coli: wbnJ (Q4KXC9) [Yi 2005, Woodward 2010]
Natural substrates and products in Escherichia coli: UDP-alpha-D-galactose + alpha-D-GalNAc-(1->3)-alpha-D-GalNAc-diphospho-ditrans,octacis-undecaprenol -> UDP + beta-D-Gal-(1->3)-alpha-D-GalNAc-(1->3)-alpha-D-GalNAc-diphospho-ditrans,octacis-undecaprenol (biosynthesis of the O-polysaccharide is initiated with sequential assembly of repeating units on the cytoplasmic face of the inner membrane by glycosyltransferases WbnH, WbnJ, WbnK and WbnI. The enzyme is involved in the the biosynthesis of the O-polysaccharide repeating unit of Escherichia coli serotype O86) [Woodward 2010]
Substrates and products in Escherichia coli: UDP-alpha-D-galactose + alpha-D-GalNAc-OMe -> UDP + alpha-D-Gal-(1->3)-alpha-D-GalNAc-OMe [Yi 2005]
Localisation in Escherichia coli: inner membrane [Woodward 2010]
pH optimum in Escherichia coli: 7 (assay at) [Woodward 2010]
Temperature optimum in Escherichia coli: 22 °C (assay at) [Woodward 2010]
Names used in Escherichia coli: WbnJ [Yi 2005, Woodward 2010]

Protein in Escherichia coli O86:B7: wbnJ (Q4KXC9) [Yi 2005, Woodward 2010]
Natural substrates and products in Escherichia coli O86:B7: UDP-alpha-D-galactose + alpha-D-GalNAc-(1->3)-alpha-D-GalNAc-diphospho-ditrans,octacis-undecaprenol -> UDP + beta-D-Gal-(1->3)-alpha-D-GalNAc-(1->3)-alpha-D-GalNAc-diphospho-ditrans,octacis-undecaprenol (biosynthesis of the O-polysaccharide is initiated with sequential assembly of repeating units on the cytoplasmic face of the inner membrane by glycosyltransferases WbnH, WbnJ, WbnK and WbnI. The enzyme is involved in the the biosynthesis of the O-polysaccharide repeating unit of Escherichia coli serotype O86) [Woodward 2010]
Substrates and products in Escherichia coli O86:B7: UDP-alpha-D-galactose + alpha-D-GalNAc-OMe -> UDP + alpha-D-Gal-(1->3)-alpha-D-GalNAc-OMe [Yi 2005]

References:
[Brockhausen 1992] Brockhausen, I.; M๖ller, G.; Pollex-Kruger, A.; Rutz, V.; Paulsen, H.; Matta, K.L. Control of O-glycan synthesis: specificity and inhibition of O-glycan core 1 UDP-galactose:N-acetylgalactosamine-alpha-R beta 3-galactosyltransferase from rat liver (1992), Biochem. Cell Biol., 70, 99-108.
[Furukawa 1985] Furukawa, K.; Roth, S. Co-purification of galactosyltransferases from chick-embryo liver (1985), Biochem. J., 227, 573-582.
[Brockhausen 1990] Brockhausen, I.; Möller, G.; Merz, G.; Adermann, K.; Paulsen, H. Control of mucin synthesis: the peptide portion of synthetic O-glycopeptide substrates influences the activity of O-glycan core 1 UDPgalactose:N-acetyl-alpha-galactosaminyl-R beta 3-galactosyltransferase (1990), Biochemistry, 29, 10206-10212.
[Granovsky 1994] Granovsky, M.; Bielfeldt, T.; Peters, S.; Paulsen, H.; Meldal, M.; Brockhausen, J.; Brockhausen, I. UDPgalactose:glycoprotein-N-acetyl-D-galactosamine 3-beta-D-galactosyltransferase activity synthesizing O-glycan core 1 is controlled by the amino acid sequence and glycosylation of glycopeptide substrates (1994), Eur. J. Biochem., 221, 1039-1046.
[Ju 2002a] Ju, T.; Cummings, R.D.; Canfield, W.M. Purification, characterization, and subunit structure of rat core 1 beta1,3-galactosyltransferase (2002), J. Biol. Chem., 277, 169-177.
[Ju 2002b] Ju, T.; Brewer, K.; D'Souza, A.; Cummings, R.D.; Canfield, W.M. Cloning and expression of human core 1 beta1,3-galactosyltransferase (2002), J. Biol. Chem., 277, 178-186.
[Ju 2006] Ju, T.; Zheng, Q.; Cummings, R.D. Identification of core 1 O-glycan T-synthase from Caenorhabditis elegans (2006), Glycobiology, 16, 947-958.
[Williams 2008] Williams, S.A.; Stanley, P. Mouse fertility is enhanced by oocyte-specific loss of core 1-derived O-glycans (2008), FASEB J., 22, 2273-2284.
[Yi 2005] Yi, W.; Shao, J.; Zhu, L.; Li, M.; Singh, M.; Lu, Y.; Lin, S.; Li, H.; Ryu, K.; Shen, J.; Guo, H.; Yao, Q.; Bush, C.A.; Wang, P.G. Escherichia coli O86 O-antigen biosynthetic gene cluster and stepwise enzymatic synthesis of human blood group B antigen tetrasaccharide (2005), J. Am. Chem. Soc., 127, 2040-2041.
[Woodward 2010] Woodward, R.; Yi, W.; Li, L.; Zhao, G.; Eguchi, H.; Sridhar, P.R.; Guo, H.; Song, J.K.; Motari, E.; Cai, L.; Kelleher, P.; Liu, X.; Han, W.; Zhang, W.; Ding, Y.; Li, M.; Wang, P.G. In vitro bacterial polysaccharide biosynthesis: defining the functions of Wzy and Wzz (2010), Nat. Chem. Biol., 6, 418-423.
[Lo 2019] Lo, B.K.M.; Archibong-Omon, A.; Ploutarchou, P.; Day, A.J.; Milner, C.M.; Williams, S.A. Oocyte-specific ablation of N- and O-glycans alters cumulus cell signalling and extracellular matrix composition (2019), Reprod. Fertil. Dev., 31, 529-537 .